A KEGG ortholog group

## Functional classification
  KEGG Orthology (KO) > Brite Hierarchies > Protein families: genetic information processing > Ubiquitin system
  KEGG Orthology (KO) > Brite Hierarchies > Protein families: genetic information processing > Chromosome and associated proteins
  Enzymes > 2. Transferases > 2.3  Acyltransferases > 2.3.2  Aminoacyltransferases > 2.3.2.27  RING-type E3 ubiquitin transferase
  Ubiquitin system > Ubiquitin ligases (E3) > Single Ring-finger type E3 > Other single Ring-finger type E3
  Chromosome and associated proteins > Eukaryotic type > Histone modification proteins > Other histone modification proteins

The ortholog described above: E3 ubiquitin-protein ligase UHRF1
KEGG ortholog K10638
Symbol: UHRF1, NP95
EC: 2.3.2.27

## Genes in model organisms
  Homo sapiens (human): UHRF1
  Mus musculus (house mouse): Uhrf1
  Arabidopsis thaliana (thale cress): VIM5, VIM1, VIM4, VIM2, ORTHL, VIM3
  Rattus norvegicus (rat): Uhrf1
  Danio rerio (zebrafish): uhrf1
  Oryza sativa japonica (Japanese rice): 4337533, 9266770

## References
  Tien AL et al. UHRF1 depletion causes a G2/M arrest, activation of DNA damage response and apoptosis. Biochem J 435:175-85 (2011) doi:10.1042/BJ20100840
  Bostick M et al. UHRF1 plays a role in maintaining DNA methylation in mammalian cells. Science 317:1760-4 (2007) doi:10.1126/science.1147939
